Olfr370 (MGI:MGI:3030204)
GO-CAM causal activity model. Organism: Mus musculus.

Annotated activities:
- Or10k2 acts causally upstream of or within G protein-coupled receptor signaling pathway [sequence alignment: PMID 14611657]
- Or10k2 acts causally upstream of or within sensory perception of smell [sequence alignment: PMID 14611657]
- Or10k2 has olfactory receptor activity [sequence alignment: PMID 14611657]
Other statements:
- Or10k2 (located in membrane) [sequence alignment: PMID 14611657]